Reaction class: C1z-C6a:C5x-*:C1b+O1a+O2x-C1b+O6a+O6a; O2x-O6a:C8y-*:C1z-C6a
KEGG reaction class RC03581 (atom-type changes at the reaction centre, the different atoms and the matched atoms)

## Substrate-product pairs
- 4-Hydroxyphenylacetate / Maesopsin
- 3,4-Dihydroxyphenylacetate / Alphitonin

## Reactions
- Alphitonin + 2 H2O <=> 3,4-Dihydroxyphenylacetate + Phloroglucinol + CO2 + 2 H+ (R13085)
- Maesopsin <=> 4-Hydroxyphenylacetate + Phloroglucinol (R13086)

## Pathways
- Degradation of flavonoids (rn00946)
- Metabolic pathways (rn01100)
